Protein: Ldhb (lactate dehydrogenase B)
Species: Mus musculus
Database: PhosphoSitePlus regulatory sites
Protein type: Amino Acid Metabolism - cysteine and methionine; Carbohydrate Metabolism - glycolysis and gluconeogenesis; Carbohydrate Metabolism - propanoate; Carbohydrate Metabolism - pyruvate; EC 1.1.1.27; Oxidoreductase
UniProt: P16125

Modified sites with a known effect (1):
- K82 acetylation: TPKIVADkDYSVTAN | domain Ldh_1_N | function: enzymatic activity, inhibited | note: inhibited lactate clearance | PMID 33248168
